Possible Homo sapiens genes, matched automatically to the figure's text: KRAS, TP53

Caption: Simplified model depicting the pathway through how Chiauranib regulates KRAS wild-type CRC growth.
Paper: Chiauranib selectively inhibits colorectal cancer with KRAS wild-type by modulation of ROS through activating the p53 signaling pathway. Haofan Yin, et al. Am J Cancer Res. 2020;10(11):3666-3685. PMC7716162, F8
Pathway figure: Simplified model depicting the pathway through how Chiauranib regulates KRAS wild-type CRC growth
